MNXR109797: 7-O-methylluteone:O2 oxidoreductase

Reaction: Dihydrofurano derivative + NADP(+) + H2O = 7-O-methylluteone + O2 + NADPH
Not balanced or not checked.
Compounds:
- Dihydrofurano derivative (MNXM11378; keggC:C07291)
- NADP(+) (MNXM5; chebi:58349), C21H25N7O17P3, charge -3, SMILES NC(=O)C1=CC=C[N+]([C@@H]2O[C@H](COP(=O)([O-])OP(=O)([O-])OC[C@H]3O[C@@H](N4C=NC5=C4N=CN=C5N)[C@H](OP(=O)([O-])[O-])[C@@H]3O)[C@@H](O)[C@H]2O)=C1
- H2O (WATER; mnx:WATER), H2O, charge 0, SMILES [H]O[H]
- 7-O-methylluteone (MNXM6135; chebi:27430), C21H20O6, charge 0, SMILES COC1=CC2=C(C(=O)C(C3=C(O)C=C(O)C=C3)=CO2)C(O)=C1CC=C(C)C
- O2 (MNXM735438; chebi:15379), O2, charge 0, SMILES O=O
- NADPH (MNXM738702; chebi:57783), C21H26N7O17P3, charge -4, SMILES NC(=O)C1=CN([C@@H]2O[C@H](COP(=O)([O-])OP(=O)([O-])OC[C@H]3O[C@@H](N4C=NC5=C4N=CN=C5N)[C@H](OP(=O)([O-])[O-])[C@@H]3O)[C@@H](O)[C@H]2O)C=CC1
EC numbers: 1.14.99.34 (monoprenyl isoflavone epoxidase)

The same reaction in each source database:
- KEGG R05741 (7-O-methylluteone:O2 oxidoreductase): 7-O-Methylluteone + NADPH + H+ + Oxygen <=> Dihydrofurano derivative + NADP+ + H2O
- ModelSEED rxn06956 (7-O-methylluteone:O2 oxidoreductase; R05741): NADPH + O2 + H+ + 7-O-Methylluteone = H2O + NADP + Dihydrofurano derivative
